Relations of Homo sapiens HSP90AA1 in PhosphoSitePlus, through Pathway Commons

HSP90AA1 has its phosphorylation controlled by ATM [PMID 2507541, 27738310]; CDK5 [PMID 23749302, 24962213, 27251275, 35941759]; CSNK1A1 [PMID 22824801, 27251275]; CSNK2A1 [PMID 2492519, 15822905, 16807684, 17081983, 17287340, 18088087 and 56 more]; GSK3B [PMID 22824801, 27251275]; MAPK12 [PMID 23749302, 24962213, 27251275, 35941759]; PNCK [PMID 21325639, 21712546, 23911959, 25814448]; PRKACA [PMID 17287340, 19965370, 21919888, 23911959]; PRKCG [PMID 24117238, 26804907]; PRKDC [PMID 2507541, 27738310]; SRC [PMID 16946300, 17360941, 21552520, 22727666, 23867252, 25159151 and 1 more]; TTK [PMID 24117238, 26804907]; WEE1 [PMID 20159553].